Pathway figure: Optimising NK cell metabolism to increase the efficacy of cancer immunotherapy
Paper: Optimising NK cell metabolism to increase the efficacy of cancer immunotherapy. Chloe Choi, et al. Stem Cell Res Ther. 2021;12:320. PMC8180160, F1

Caption: Metabolism supports energy homeostasis and biosynthesis. Cellular metabolism can be configured to efficiently generate energy in the form of adenosine triphosphate (ATP). Glucose is metabolised by glycolysis to pyruvate (generating 2 ATP), which in turn can be used to fuel oxidative phosphorylation (OXPHOS). Pyruvate is converted to Acetyl-CoA in the mitochondria, which fuels metabolic cycles to generate the reducing equivalents NADH and FADH2 (not shown) to drive OXPHOS (generating > 30 ATP). Fatty acids are broken down in the mitochondria through a process called β-oxidation that yields acetyl-CoA. Glutamine can also be a fuel for mitochondrial OXPHOS. In addition to fuelling ATP synthesis, glucose and glutamine can also be metabolised and used to support biosynthetic processes. Metabolic intermediates can be diverted into pathways to generate biosynthetic precursors important for the synthesis of lipids, nucleotides and proteins. Glucose can also be diverted into the pentose phosphate pathway (PPP) which is important for nucleotide synthesis and the generation of NADPH. NADPH is an important cofactor for biosynthetic pathways and for the reduction of glutathione, which quenches reactive oxygen species thus supporting redox balance
